Sperm-Guiding Unconventional Prostaglandins in C. elegans: Synthesis and Signaling
Sperm-Guiding Unconventional Prostaglandins in C. elegans: Synthesis and Signaling. Ekta Tiwary, et al. Metabolites. 2021 Dec;11(12):853. PMC8705762, F3

Schematic representation of insulin/insulin-like growth factor (IGF-1) signaling (IIS) pathway (A); Effects of IIS modification on PG synthesis and reproduction in C. elegans (B). Deletion of genes (daf-2, age-1, akt-1) and the reduction in insulin signaling result in increased Daf-16 activity which in turn causes defective PG synthesis and sperm guidance [].

Possible Caenorhabditis elegans genes, matched automatically to the figure's text: daf-2, ist-1, daf-16, age-1, akt-2, akt-1, pdk-1, sgk-1
Possible Homo sapiens genes, matched automatically to the figure's text: INS, IST1, AKT2, AKT1, PDK1, SGK1
Possible Mus musculus genes, matched automatically to the figure's text: Ist1, Akt2, Akt1, Pdk1, Sgk1
